Organism: Mus musculus

Receptors in cell-cell communication lists:
1. Vcam1 (Vascular cell adhesion protein 1): listed by NicheNet v1; most lists have ligand and receptor the other way round

Ligand: Itga9
Protein name: Integrin alpha-9